Organism: Homo sapiens
Source: PhosphoSitePlus regulatory sites (part 2 of 2)

Modified sites with a known effect, continued:
- K320 ubiquitylation: SSSPQPKkKPLDGEY | domain P53_tetramer | function: protein degradation; molecular association, regulation; intracellular localization | protein binding: KPNA4 (disrupted) | PMID 19927155
- K321 neddylation: SSPQPKKkPLDGEYF | domain P53_tetramer | function: activity, inhibited | process: transcription, inhibited | PMID 17098746
- K321 ubiquitylation: SSPQPKKkPLDGEYF | domain P53_tetramer | function: protein degradation; molecular association, regulation; intracellular localization | protein binding: KPNA4 (disrupted) | PMID 19927155
- Y327 phosphorylation: KKPLDGEyFTLQIRG | domain P53_tetramer | process: transcription, induced | PMID 32561851
- R333 methylation: EYFTLQIrGRERFEM | domain P53_tetramer | process: cell cycle regulation; apoptosis, inhibited; transcription, altered | protein binding: 53BP1 (induced) | note: PRMT5 enhanced p53-dependent cell-cycle arrest; after treatment with PRMT5 theere was a reduction in dimer and tetramer formation;   arginine methylation affects the promoter specificity of p53 | PMID 19011621
- R335 dimethylation: FTLQIRGrERFEMFR | domain P53_tetramer | process: cell cycle regulation; apoptosis, inhibited; transcription, altered | protein binding: 53BP1 (induced) | note: PRMT5 enhanced p53-dependent cell-cycle arrest; after treatment with PRMT5 theere was a reduction in dimer and tetramer formation;   arginine methylation affects the promoter specificity of p53 | PMID 19011621
- R337 dimethylation: LQIRGRErFEMFREL | domain P53_tetramer | process: cell cycle regulation; apoptosis, inhibited; transcription, altered | protein binding: 53BP1 (induced) | note: PRMT5 enhanced p53-dependent cell-cycle arrest; after treatment with PRMT5 theere was a reduction in dimer and tetramer formation;   arginine methylation affects the promoter specificity of p53 | PMID 19011621
- S366 phosphorylation: PGGSRAHsSHLKSKK | function: activity, induced; protein stabilization; molecular association, regulation | process: carcinogenesis, inhibited; cell growth, inhibited; transcription, inhibited; transcription, altered | protein binding: S100B (disrupted); p53 (induced); 14-3-3 epsilon (induced); 14-3-3 gamma (induced); S100A2 (disrupted) | other binding: DNA (induced) | PMID 15659650; 18812399; 19819244; 19933256; 21317290; 35902728
- S367 phosphorylation: GGSRAHSsHLKSKKG | function: protein degradation; molecular association, regulation; ubiquitination; intracellular localization | process: cell cycle regulation; cell growth, induced; apoptosis, inhibited; transcription, inhibited | other binding: DNA (disrupted) | PMID 37041410
- K370 monomethylation: RAHSSHLkSKKGQST | function: molecular association, regulation; protein conformation; activity, inhibited | process: carcinogenesis, inhibited; transcription, induced; transcription, inhibited | protein binding: JMJD2A (induced); 53BP1 (induced) | other binding: DNA (disrupted) | PMID 17108971; 17805299; 19334741; 27535933; 31069954
- K370 neddylation: RAHSSHLkSKKGQST | process: transcription, inhibited | PMID 15242646
- K370 trimethylation: RAHSSHLkSKKGQST | function: molecular association, regulation | protein binding: JMJD2A (induced) | note: strongest interaction with K370me3 | PMID 19334741
- K370 dimethylation: RAHSSHLkSKKGQST | function: molecular association, regulation | process: transcription, induced | protein binding: PHF20 (induced); JMJD2A (induced); 53BP1 (induced) | other binding: DNA (induced) | PMID 17805299; 19334741; 33961797
- K370 ubiquitylation: RAHSSHLkSKKGQST | function: protein degradation; molecular association, regulation; intracellular localization | process: transcription, inhibited | protein binding: ING1 (disrupted) | note: K370/372/373/381/382/386/R mutant shows 613-fold activation of p53; binds unmodified or six multimonoubiquitinated forms of wild-type p53 | PMID 11046142; 17371868; 19927155; 21731648
- K370 acetylation: RAHSSHLkSKKGQST | function: molecular association, regulation; protein stabilization; intracellular localization | process: cell growth, inhibited; apoptosis, induced; transcription, induced; transcription, inhibited; transcription, altered | protein binding: BCL2L2 (induced); p21Cip1 (disrupted); p300 (induced); KLF12 (disrupted) | other binding: DNA (induced) | note: promoting the C-terminal acetylation of p53 and may facilitate p53-dependent gene expression  ; 20, 164, 305, 320, 370/372/373, 381/382/386 K-R  mutants diminsished transactivation, and selective regulation of  target genes expression through distinct mechanisms; KLF12 affects the protein stability of p53 by regulating its acetylation and ubiquitination;  KFLF12 reduces p53 stability and transcriptional activity of p53, KLF12 inhibits interaction of p53 and p300  and it's acetylation of p53 ; arsenic induced overexpression of PUMA, P53 phosphorylation and acetylation, activation and accumulation of p53, PUMA disruption of Bcl-X complexes with pro-survival proteins resulting in apoptosis ; ZNF420 (Apak) represses p53 activity by attenuating its acetylation | PMID 11099047; 11250899; 12421820; 14982997; 16291740; 18485870; 18697203; 19339993; 19377469; 21297583; 31680191; 34798143; 36257192; 37156774; 9288740
- S371 phosphorylation: AHSSHLKsKKGQSTS | function: activity, induced; molecular association, regulation | other binding: DNA (induced) | note: mutation of S371 showed a small decrease in PKC-mediated activation, but did not abolish the PKC effect | PMID 9315650; 9571186
- K372 monomethylation: HSSHLKSkKGQSTSR | function: molecular association, regulation; protein stabilization; methylation; intracellular localization; protein conformation | process: carcinogenesis, inhibited; cell growth, inhibited; apoptosis, induced; transcription, induced; transcription, altered | other binding: DNA (induced) | PMID 15525938; 17108971; 27270439; 27694900; 30881498; 31069954
- K372 acetylation: HSSHLKSkKGQSTSR | function: protein degradation; molecular association, regulation; protein stabilization; ubiquitination; intracellular localization | process: cell growth, induced; cell growth, inhibited; apoptosis, induced; transcription, induced; transcription, inhibited; transcription, altered | protein binding: polybromo 1 (induced); BCL2L2 (induced); p21Cip1 (disrupted); p300 (induced); KLF12 (disrupted) | other binding: DNA (induced) | note: promoting the C-terminal acetylation of p53 and may facilitate p53-dependent gene expression  ; PBRM1 is a reader for p53 acetylation on lysine 382 (K382Ac); 20, 164, 305, 320, 370/372/373, 381/382/386 K-R  mutants diminsished transactivation, and selective regulation of  target genes expression through distinct mechanisms; KLF12 affects the protein stability of p53 by regulating its acetylation and ubiquitination;  KFLF12 reduces p53 stability and transcriptional activity of p53, KLF12 inhibits interaction of p53 and p300  and it's acetylation of p53 ; ZNF420 (Apak) represses p53 activity by attenuating its acetylation | PMID 11094089; 11099047; 11250899; 11971195; 12421820; 14982997; 16291740; 18485870; 19339993; 19377469; 21297583; 31680191; 31863007; 36257192; 37156774; 9288740
- K372 ubiquitylation: HSSHLKSkKGQSTSR | function: protein degradation; molecular association, regulation; intracellular localization | process: transcription, inhibited | protein binding: ING1 (disrupted) | note: K370/372/373/381/382/386/R mutant shows 613-fold activation of p53; binds unmodified or six multimonoubiquitinated forms of wild-type p53 | PMID 11046142; 17371868; 19927155; 21731648
- K372 neddylation: HSSHLKSkKGQSTSR | process: transcription, inhibited | PMID 15242646
- K372 methylation: HSSHLKSkKGQSTSR | function: activity, induced; molecular association, regulation; protein stabilization; acetylation | process: cell cycle regulation; transcription, induced | protein binding: Tip60 (induced) | note: K372-me  stimulate p53 acetylation, thus enhancing the stability and activity of p53, which ultimately results in transcriptional upregulation (p21- cell cycle arrest) | PMID 17646389; 18280244
- K373 dimethylation: SSHLKSKkGQSTSRH | process: carcinogenesis, induced; apoptosis, inhibited | PMID 20118233
- K373 neddylation: SSHLKSKkGQSTSRH | process: transcription, inhibited | PMID 15242646
- K373 ubiquitylation: SSHLKSKkGQSTSRH | function: protein degradation; molecular association, regulation; intracellular localization | process: transcription, inhibited | protein binding: ING1 (disrupted) | note: K370/372/373/381/382/386/R mutant shows 613-fold activation of p53; binds unmodified or six multimonoubiquitinated forms of wild-type p53 | PMID 11046142; 17371868; 19927155; 21731648
- K373 acetylation: SSHLKSKkGQSTSRH | function: protein degradation; molecular association, regulation; protein stabilization; phosphorylation; activity, induced; ubiquitination; intracellular localization; protein conformation | process: cell cycle regulation; carcinogenesis, inhibited; cell growth, inhibited; apoptosis, induced; cell motility, inhibited; transcription, induced; transcription, altered; neural plasticity; autophagy, induced; cell growth, induced; apoptosis, inhibited; transcription, inhibited | protein binding: TAF1 (induced); p53 (induced); SIRT1 (induced); HDAC1 (induced); BCL2L2 (induced); FOXM1 (induced); SMARCA4 (induced); POLA2 (induced); BAX (induced); BANP (induced); KLF12 (disrupted); p53 (disrupted); GTF2H1 (induced); SIN3A (induced); p300 (induced); p21Cip1 (disrupted); FOXA1 (induced) | other binding: DNA (induced) | PMID 11094089; 11099047; 11250899; 11971195; 12716906; 14522900; 14759370; 14982997; 15141169; 15520174; 15746940; 16107876; 16291740; 16537920; 16540664; 16717128; 17121856; 17272277; 17403783; 17668048; 17977830; 17996705; 18056437; 18485870; 18523266; 18697203; 19085961; 19265193; 19339993; 19377469; 20075864; 20094059; 21297583; 22249259; 22285752; 22981429; 23148227; 23149944; 23384296; 23576563; 24330748; 25426556; 25521755; 26411366; 27208501; 27423454; 27911860; 30231080; 30584071; 31196136; 31680191; 33097607; 34880421; 36257192; 37156774; 37963859; 38438714; 9288740
- S376 phosphorylation: LKSKKGQsTSRHKKL | function: activity, induced; protein degradation; molecular association, regulation; intracellular localization; activity, inhibited | process: cell cycle regulation; apoptosis, induced; chromatin organization, altered; apoptosis, inhibited; transcription, induced | protein binding: S100B (disrupted); 14-3-3 zeta (disrupted); 14-3-3 gamma (induced); BLM (disrupted); S100A2 (disrupted); 14-3-3 beta (disrupted); WRN (disrupted) | other binding: DNA (induced) | note: arsenic induced overexpression of PUMA, P53 phosphorylation and acetylation, activation and accumulation of p53, PUMA disruption of Bcl-X complexes with pro-survival proteins resulting in apoptosis | PMID 11007451; 11585729; 12080066; 14744935; 16227590; 17898864; 19819244; 34798143; 9315650; 9620776
- T377 phosphorylation: KSKKGQStSRHKKLM | function: molecular association, regulation; intracellular localization | process: apoptosis, induced; transcription, induced; translation, induced | protein binding: S100B (disrupted); S100A2 (disrupted) | note: nuclear accumulation, p21 transcription, cleaved PARP and cytotoxicity ; T304/377D p53 induces TNF-alpha mRNA, secretion of pro-in?ammatory cytokine TNF-alpha, and apoptosis | PMID 19819244; 26384650; 27914807
- S378 phosphorylation: SKKGQSTsRHKKLMF | function: activity, induced; molecular association, regulation; intracellular localization | process: cell cycle regulation; chromatin organization, altered; transcription, induced | protein binding: S100B (disrupted); p53 (induced); 14-3-3 zeta (induced); 14-3-3 epsilon (induced); BLM (disrupted); S100A2 (disrupted); 14-3-3 gamma (induced); WRN (disrupted) | other binding: DNA (induced) | note: S376/3787 phosphorylated peptides inhibited helicase activityin vitro. S15 phosphorylated p53 colocalized with BLM in vivo. | PMID 11585729; 12080066; 17898864; 18812399; 19819244; 19933256; 9315650; 9620776
- K381 ubiquitylation: GQSTSRHkKLMFKTE | function: protein degradation; molecular association, regulation; intracellular localization | process: transcription, inhibited | protein binding: ING1 (disrupted) | note: K370/372/373/381/382/386/R mutant shows 613-fold activation of p53; binds unmodified or six multimonoubiquitinated forms of wild-type p53; translocation of p53 from the nucleus to the cytoplasm, promotes EMT in EOC cells | PMID 11046142; 17371868; 19927155; 21731648; 31002112
- K381 acetylation: GQSTSRHkKLMFKTE | function: protein degradation; molecular association, regulation; protein stabilization; ubiquitination; intracellular localization; protein conformation | process: apoptosis, altered; carcinogenesis, inhibited; cell growth, inhibited; apoptosis, induced; transcription, induced; transcription, altered; cell growth, induced; transcription, inhibited | protein binding: BCL2L2 (induced); PC4 (induced); p21Cip1 (disrupted); p300 (induced); p53 (disrupted) | other binding: DNA (induced); DNA (disrupted) | note: promoting the C-terminal acetylation of p53 and may facilitate p53-dependent gene expression  ; promotes antiviral activity; apoptosis inhibited in cortical neuron and increased in proliferating cancer cells; 20, 164, 305, 320, 370/372/373, 381/382/386 K-R  mutants diminsished transactivation, and selective regulation of  target genes expression through distinct mechanisms; DNA damage induces p53 acetylation and H1.2 phosphorylation, inducing disassociation and transcription leading to apoptosis or DNA repair. | PMID 11094089; 11099047; 11250899; 11971195; 12421820; 14982997; 16291740; 18485870; 19339993; 19377469; 21297583; 21586571; 22033337; 22249259; 23678107; 25651062; 31680191; 36257192; 9288740
- K382 monomethylation: QSTSRHKkLMFKTEG | function: activity, inhibited | process: cell cycle regulation; carcinogenesis, inhibited; apoptosis, inhibited; transcription, inhibited | PMID 17707234; 27535933
- K382 acetylation: QSTSRHKkLMFKTEG | function: protein degradation; molecular association, regulation; acetylation; protein stabilization; activity, induced; ubiquitination; intracellular localization; protein conformation | process: cell cycle regulation; apoptosis, altered; carcinogenesis, induced; apoptosis, induced; cell motility, inhibited; signaling pathway regulation; cell growth, induced; transcription, inhibited; carcinogenesis, inhibited; cell growth, inhibited; transcription, induced; transcription, altered; DNA repair, induced; autophagy, induced; cell differentiation, induced; apoptosis, inhibited | protein binding: CBFB (disrupted); polybromo 1 (induced); TAF1 (induced); S100B (disrupted); S100A2 (disrupted); CBP (induced); BCL2L2 (induced); MDC1 (induced); POLA2 (induced); ING4 (induced); BAX (induced); ING5 (induced); BANP (induced); BRMS1L (induced); p53 (disrupted); GTF2H1 (induced); MYH11 (disrupted); PC4 (induced); p21Cip1 (disrupted); MDM2 (induced) | other binding: DNA (induced); DNA (disrupted) | PMID 10910364; 11094089; 11099047; 11250899; 11672523; 11740489; 11971195; 12006491; 12093737; 12421820; 12750254; 14522900; 14665630; 14759370; 14976551; 14982997; 15141169; 15361854; 15520174; 15746940; 16107876; 16291740; 16322229; 16426974; 16537920; 16540636; 16618797; 17047066; 17121856; 17272277; 17403783; 17668048; 17977830; 17996705; 18056437; 18243116; 18419600; 18485870; 18523266; 18769132; 19085961; 19265193; 19339993; 19377469; 19731376; 19819244; 19828042; 20024960; 20075864; 20157519; 20171273; 20935676; 21297583; 21465263; 21565980; 21586571; 21654327; 21857907; 22081073; 22249259; 22285752; 22576474; 22731250; 22815158; 23148227; 23184057; 23297003; 23329847; 23384296; 23416275; 23431171; 23576563; 23678107; 23982736; 24038750; 24077923; 24194938; 25426556; 25521755; 25605253; 26363315; 26387755; 26578795; 26629991; 26784898; 27208501; 27345396; 27402830; 27423454; 28182012; 28410205; 28601088; 28655792; 29416718; 30231080; 30584071; 30710424; 31296660; 31634504; 31680191; 31863007; 32093281; 32224984; 32831651; 33097607; 33328303; 33982878; 34188177; 34798143; 34947995; 35872650; 36007676; 36257192; 36575468; 38438714; 9288740; 9744860
- K382 ubiquitylation: QSTSRHKkLMFKTEG | function: protein degradation; molecular association, regulation; intracellular localization | process: transcription, inhibited | protein binding: ING1 (disrupted) | note: K370/372/373/381/382/386/R mutant shows 613-fold activation of p53; binds unmodified or six multimonoubiquitinated forms of wild-type p53; translocation of p53 from the nucleus to the cytoplasm, promotes EMT in EOC cells | PMID 11046142; 17371868; 19927155; 21731648; 31002112
- K382 dimethylation: QSTSRHKkLMFKTEG | function: protein stabilization; molecular association, regulation; protein conformation | protein binding: p300 (disrupted); 53BP1 (induced) | PMID 18840612; 25651062; 33961797
- K386 acetylation: RHKKLMFkTEGPDSD | function: protein stabilization; molecular association, regulation; intracellular localization | process: apoptosis, induced; transcription, induced; transcription, altered | protein binding: S100B (disrupted); S100A2 (disrupted) | note: 20, 164, 305, 320, 370/372/373, 381/382/386 K-R  mutants diminsished transactivation, and selective regulation of  target genes expression through distinct mechanisms; ZNF420 (Apak) represses p53 activity by attenuating its acetylation | PMID 18485870; 19339993; 19377469; 19819244; 21297583; 31680191
- K386 sumoylation: RHKKLMFkTEGPDSD | function: activity, induced; sumoylation; molecular association, regulation | process: apoptosis, induced; autophagy, inhibited; transcription, induced; transcription, inhibited; transcription, altered | protein binding: SUV39H1 (disrupted) | other binding: DNA (induced); DNA (disrupted) | note: K386 SUMOylation mediates AOPP-BSA-induced endothelial vascular senescence and apoptosis evasion | PMID 10562558; 10788439; 17012228; 19339993; 19838051; 29622681; 35187108
- K386 ubiquitylation: RHKKLMFkTEGPDSD | function: protein degradation; molecular association, regulation; intracellular localization | process: transcription, induced; transcription, inhibited | protein binding: ING1 (disrupted) | note: K370/372/373/381/382/386/R mutant shows 613-fold activation of p53; binds unmodified or six multimonoubiquitinated forms of wild-type p53; stimulates the transcriptional activity of p53; translocation of p53 from the nucleus to the cytoplasm, promotes EMT in EOC cells | PMID 10562557; 11046142; 17371868; 19927155; 21731648; 31002112
- T387 phosphorylation: HKKLMFKtEGPDSD_ | function: activity, induced; molecular association, regulation | process: transcription, altered | protein binding: S100B (disrupted); p53 (induced); 14-3-3 epsilon (induced); 14-3-3 gamma (induced); S100A2 (disrupted) | other binding: DNA (induced) | PMID 15659650; 18812399; 19819244; 19933256
- S392 phosphorylation: FKTEGPDsD______ | function: activity, induced; protein degradation; protein stabilization; molecular association, regulation; ubiquitination; intracellular localization; protein conformation | process: cell cycle regulation; carcinogenesis, induced; apoptosis, altered; carcinogenesis, inhibited; cell growth, inhibited; apoptosis, induced; transcription, induced; signaling pathway regulation; transcription, altered; cell growth, induced; transcription, inhibited | protein binding: S100B (disrupted); UBE4B (induced); S100A2 (disrupted); p21Cip1 (induced); SMAD3 (induced); MDM2 (disrupted); MDC1 (induced); CDK1 (disrupted); DNMT1 (induced); NFkB-p65 (induced) | other binding: DNA (induced) | note: P53 signaling | PMID 10656682; 11239457; 15155458; 15471885; 16651424; 17108107; 17237827; 17891183; 18523266; 18778462; 19819244; 20024960; 21317932; 21423215; 21832239; 22975381; 24194938; 25767119; 26673821; 28937686; 32093423; 32181328; 32813746; 34103685; 34209868; 34216619; 34282274; 34711610; 34798143; 34980600; 36243702; 36399430; 38256221; 38437058; 9254608; 9315650; 9467949

Protein: TP53 (tumor protein p53)
Protein type: Activator; DNA-binding; Motility/polarity/chemotaxis; Nuclear receptor co-regulator; Transcription factor; Tumor suppressor
UniProt: P04637
